Possible Mus musculus genes, matched automatically to the figure's text: Ar, Mafk, ac

Caption: Chronic Stress and Intracellular β-adrenergic Signaling.GPCR = G-protein coupled receptor; β2-AR = β2-adrenergic receptor; Gα,Gγ,Gβ = G-proteins that dissociate from the β2-AR on catecholamine binding, mediating downstream signaling; GαS = G-protein-alpha-S, dissociation from GPCR activates AC, initiating canonical signaling pathway; GαI = G-protein-alpha-I, recruitment inhibits signaling through canonical pathway; ATP = adenosine triphosphate; cAMP = cyclic adenosine monophosphate; AMP = adenosine monophosphate; AC = adenylate cyclase, enzyme that catalyzes the conversion of ATP to cyclic AMP; PKA = protein kinase A; PDE = phosphodiesterase, an enzyme that converts cAMP to AMP; CREB = cAMP response element binding protein; CBP/p300 = CREB-binding protein, a transcription co-activator; GRK = G-protein coupled receptor kinase; β-arrestin = a scaffolding protein that changes the conformation of the GPCR, can mediate intracellular signaling independent of the β2-AR; MAPK = mitogen activated protein kinase, a family of intracellular signaling proteins; ERK1/2 = extracellular signal-regulated kinase, a conventional MAPK signaling pathway (typically: Ras-Raf-MEK-ERK chain of proteins); p38 = a conventional MAPK signaling pathway; AP-1/NFκB = Activator protein-1/nuclear factor kappa-light-chain-enhancer of activated B cells, pro-inflammatory transcription factors; IκB = inhibitory proten that sequesters NFκB in the cytoplasm; IKK = IκB kinase, enzyme important in dissociation of IκB from NFκB, allowing NFκB to move into the cytoplasm.Refs: ; , ; ; ; ;
Paper: Glucocorticoid Resistance and β2-Adrenergic Receptor Signaling Pathways Promote Peripheral Pro-Inflammatory Conditions Associated with Chronic Psychological Stress: A Systematic Review Across Species. Catherine P. Walsh, et al. Neurosci Biobehav Rev. ;128:117-135. PMC8556675, F3
Pathway figure: Glucocorticoid Resistance and B2-Adrenergic Receptor Signaling Pathways Promote Peripheral Pro-Inflammatory Conditions Associated with Chronic Psychological Stress: A Systematic Review Across Species
